Signed pathway graph from Reactome. Organism: Homo sapiens.

- PEX3 is released or formed from PEX3, PEX19:ABCD1/ABCD3
- PEX19 is released or formed from PEX3, PEX19:ABCD1/ABCD3
- CFTR activates or gives rise to (+) HCO3-

Genes (5): ABCD1, ABCD3, CFTR, PEX19, PEX3

Pathway: Transmembrane transport of small molecules